Pathway figure: NFKB signaling (canonical and non-canonical) pathways
Paper: The Role of the Nuclear Factor-Kappa B (NF-κB) Pathway in SARS-CoV-2 Infection. Periyanaina Kesika, et al. Pathogens. 2024 Feb;13(2). PMC10892479, F1
Automatic matches of the figure's words to Homo sapiens gene names (unchecked): BCR, LTBR, RELB, RELA

Caption: NF-κB signaling (canonical and non-canonical) pathways. Several signals, including signals associated with immune receptors, could trigger the canonical pathways, which involve IKK complex activation by Tak1, IKK-mediated IκBα phosphorylation, and following degradation, consequential transient nuclear translocation of the prototypical NF-κB heterodimer P50/RelA. In the case of the non-canonical pathway, signals from a subset of TNFR members will trigger phosphorylation-induced p100 processing, and this pathway is NIK- and IKKα-dependent, not trimeric IKK complex-dependent, intervening in the persistent activation of the RelB/p52 complex. BAFFR: B-cell-activating factor belonging to TNF family receptor; BCR: B cell receptor; CD40: Cluster of differentiation 40; TLRs: Toll-like receptors; TNFR: Tumor necrosis factor (TNF) receptor; TCR: T cell receptor; LTβR: Lymphotoxin β-receptor; TAK1: IKK-activating kinase-1; IKK: IκB kinase; RANK: Receptor activator for nuclear factor κB; RelA: Protein of mammalian NF-κB family; NIK: NF-κB-inducing kinase (Recreated with permission based on Sun, 2011 [67])
